The metabolic network of arachidonic acid in human PMN, EC and PLT
Finding multiple target optimal intervention in disease-related molecular network. Kun Yang, et al. Mol Syst Biol. 2008;4:228-228. PMC2673713, F2

The metabolic network of arachidonic acid in human PMN, EC and PLT. Two pathways are responsible for the production of inflammatory mediators: COX-2 pathway and 5-LOX pathway. LTB4 and PGE2 are major inflammatory mediators produced in the AAnetwork. PGI2 and TXA2 are vasoactive molecules, the abnormal production of which causes bleeding and cardiovascular disease. The separate AAnetworks in PMN, EC and PLT can be found in .
